Curated chemical-gene interactions, Comparative Toxicogenomics Database
Organism: Penaeus vannamei

The compound results in decreased activity of protein:
- ACHE (PMID 15978292)

Compound: Methyl Parathion (MeSH D008743)
